kaempferol gentiobioside biosynthesis

Organisms with evidence: Catharanthus roseus, Citrus x paradisi, Rosa hybrid cultivar
Source: PlantCyc 17.0

Identifier: PWY-7143
Pathway class: Flavonol Biosynthesis
Linked pathways: kaempferol -> flavonol biosynthesis
Expected taxonomic range: Magnoliopsida
References: PMID 22980861, 22866004, 22546174, 22710272, 21903230, 21299117, 21830145, 16137727, 17587669, 19733370, 19561332, 17940060

Summary:
Flavonoids represent the third largest group (~10.000) of natural compounds found in nature only surpassed by alkaloids (~12.000) and terpenoids (~30.000) [PMID 17587669] [PMID 16137727]. Flavonols and their glucosidic derivatives form one of the largest and most variegated groups within the flavonoid class and have been demonstrated to possess a number of pharmacological properties important for the long-term health in humans. Kaempferol and derivatives contribute to neuroprotective activities [PMID 22980861], have been shown in nanoparticle concoctions to reduce cancer cell viability [PMID 22866004], can influence the estrogen signaling pathway [PMID 22546174] and inhibit glycation of plasma proteins [PMID 22710272]. Moreover, kaempferol and its glycosides are involved in flower coloration [PMID 21903230] [PMID 21299117] and have been recognized as resistant related compounds against Fusarium graminearum in barley [PMID 21830145]. The enzymes catalyzing the formation of kaempferol-3-gentiobioside through kaempferol-3-glucoside, i.e. kaempferol 3-O-glucosyltransferases [PMID 19733370] and kaempferol 3-O-glucoside 1,6-glucosyltransferases [PMID 19561332] [PMID 17940060] represent mostly multifunctional enzymes accepting a wider spectrum of flavonoids (for example see quercetin gentiotetraside biosynthesis, myricetin gentiobioside biosynthesis). However, the observed strict regiospecificity of the glucosyltransferases towards their potential substrates indicate a strong preference of flavonoles over other flavonoids or phenolics. The occurrence and physiological role of the various flavonol gentiobiosides remains to be shown.

Steps:
1. UDP-α-D-glucose + kaempferol => kaempferol 3-O-β-D-glucoside + UDP + H+ (EC 2.4.1.91; RXN1F-461)
   enzyme: kaempferol 3-O-glucosyltransferase [Rosa hybrid cultivar], encoded by UF3GT2. Note: A cDNA library derived from young, colored leaves of Rosa hybrid cultivar was employed to identify potential flavonol 3-O-glucosyltransferases using UF3GT fragments from Gentiana as a template. The resulting cDNA was recombinantly expressed in yeast and studied with regard to molecular function and biochemical properties. The recombinant flavonol 3-O-glucosyltransferase (UF3GT2) demonstrated a strict substrate affinity towards flavonol aglycones such as quercetin (100% relative activity), myricetin (43%) and kaempferol (42%) and did not glucosylate anthocyanins. The formed 3-O-glucosides, i.e. quercetin-3-glucoside, kaempferol-3-glucoside and myricetin 3-O-glucoside have been found in various rose cultivars. UF3GT2 transcripts were found especially at stage 3 of flower development (sepals open and petals are pink) and were co-expressed along with flavonol synthase indicating their involvement in flower pigmentation processes. Phylogenetic analysis also pointed towards an early gene duplication from UF3GT1 (anthocyanidin 3-O-glucosyltransferase; Rosa hybrid cultivar) before speciation.
   enzyme: kaempferol 3-O-glucosyltransferase [Citrus x paradisi], encoded by F3OGT; inhibited by Cu2+, diacetyl, tetranitromethane, UDP (allosteric), 2,4-dinitrobenzenesulfonyl chloride, 5,5'-dithio-bis-2-nitrobenzoate, 1-fluoro-2,4-dinitrobenzene, Fe2+, Zn2+, N-bromosuccinimide, diethylpyrocarbonate; evidence: PMID 19733370. Note: A flavonol glucosyltransferase in Citrus paradise was identified and cloned using primers of a homologue glucosyltransferase from Citrus sinensis. The cDNA was expressed in Escherichia coli and shown to encode a flavonol 3-O-glucosyltransferase (F3OGT) with affinity towards the flavonol aglycones quercetin, kaempferol and myricetin catalyzing the formation of the corresponding 3-O-glucosides, i.e. quercetin-3-glucoside, kaempferol-3-glucoside and myricetin 3-O-glucoside. All other tested substrates, i.e. flavanone, dihydroflavonols, flavone, isoflavone and anthocyanidine were not accepted. The flavonol 3-O-glucosyltransferase regiospecifically glucosylated the flavonol 3-O position of ring C but was shown to depend in enzyme activity on the hydroxylation pattern of the B-ring. O-methylated flavonols (B-ring) were not accepted at all and the hydroxyl 3',4'-position (quercetin) was favored over both 4' (kaempferol) and 3',4',5'-position (myricetin). Quercetin was preferred under non-limiting substrate conditions whereas the enzyme exhibited the highest enzyme efficiency (Kcat/Km) towards kaempferol indicating a more efficient substrate binding at the active site than the other tested flavonols. Using inhibitors which are known to modify certain amino acids the importance of cysteine, histidine, arginine, tryptophan, and tyrosine residues for enzymatic activity was emphasized.
   enzyme: UDP-glucose:kaempferol 3-O-beta-D-glucosyltransferase [Citrus x paradisi], encoded by FGT; evidence: PMID 19733370. Note: A cDNA clone was isolated from Citrus x paradisi. The cDNA encoded a protein that is 96% homologous to C.sinensis FGT. The enzyme catalyzed the glycosylation of flavonol aglycones a quercetin, kaempferol and myricetin. This enzyme does not glucosylate the anthocyanadin, cyanidin unlike many FGT's isolated from other species.
   enzyme: flavonol 3-O-glucosyltransferase [Arabidopsis thaliana], encoded by UGT73B2 (AT4G34135); evidence: PMID 14697269. Note: The cDNA encoding a flavonol 3-O-glucosyltransferase (AtGT-1) was isolated from Arabidopsis thaliana. Its molecular function of attaching glucose to the 3-O-position of the C-ring was confirmed as recombinant protein expressed in E. coli. However, although the enzyme preferred to glucosylate the 3-O-position of flavonols such as kaempferol, quercetin and isorhamnetin, flavonoids missing the 3-hydroxyl group such as the flavanones eriodictyol and naringenin or the flavones luteolin and apigenin were glucosylated with high efficiency at the 7-O-position of the A-ring. In contrary to the reported substrate specificity of this enzyme another author reported the characterization of an enzyme encoded by the same locus (At4g34135) that has been specific for the 7-O-position (A-ring) of flavonols, flavanones and flavones but also had a lower affinity to glucosylate the 3-O-position (C-ring) of kaempferol and quercetin, eventually also forming the flavonol 3,5-diglucosides. The reversed position preference of the two reported enzymes originating from the same locus remains to be validated but may reflect the low substrate specificity of that glucosyltransferase (UGT73B2). Additional information: The Arabidopsis locus At4g34135 consists of two splice variants (At4g34135.1 and At4g34135.2)
   enzyme: flavonol 3-O-glucosyltransferase [Pisum sativum], gene not recorded; inhibited by UDP (allosteric), UDP; evidence: PMID 160697, 6462109. Note: Glucosyltransferases involved in the production of flavonol triglucoside have been identified in crude enzyme extracts from Pisum sativum seedlings. It could be shown that three different glucosyltransferases are involved in the sequential glucosylation of flavonol aglycones such as kaempferol, quercetin and myrecitin. The partially purified kaempferol 3-O-glucosyltransferase accepted only flavonol aglycones forming the corresponding flavonol 3-O-monoglucoside but was unable to glucosylate resultant mono- or diglucoside. Although the enzyme could use TDP-glucose, UDP-glucose was the preferred donor with a threefold higher rate of glucose incorporation.
2. kaempferol 3-O-β-D-glucoside + UDP-α-D-glucose => kaempferol 3-O-β-gentiobioside + UDP (EC 2.4.1; RXN-13830)
   enzyme: kaempferol-3-O-glucoside 1,6-glucosyltransferase [Catharanthus roseus], gene not recorded (protein curcumin glucoside 1,6-glucosyltransferase); activated by (-)-methyl jasmonate; evidence: PMID 17940060. Note: A UDP-α-D-glucose dependent curcumin glucoside 1,6-glucosyltransferase (UCGGT) was identified, purified and catalytically characterized from methyl jasmonate treated cultured cells of Catharanthus roseus. The UCGGT transferred β-D-glucose with strict regioselectivity (1->6) to various flavonoid glucosides, hence biosynthesizing the respective gentioside derivatives. When curcumin monoglucoside was provided as substrate UCGGT was able to catalyze the in vitro formation of curcumin 4'-O-β-D-gentiobioside. In the case of curcumin diglucoside as substrate UCGGT catalyzed the sequential, regioselective 1->6 addition of β-D-glucose to the 4'-positioned glucose (A-ring) and the 4"-positioned glucose (B-ring) forming curcumin 4'-O-β-D-gentiobiosyl 4''-O-β-D-glucoside and curcumin 4',4''-O-β-D-digentiobioside, respectively. In addition, UCGGT catalyzed the corresponding gentiobioside formation of flavonol and flavone glucosides. The preferred activated sugar donor for the curcumin glucoside 1,6-glucosyltransferase was UDP-α-D-glucose but the enzyme also exhibited a relative activity of 26% towards UDP-α-D-galactose.
   enzyme: kaempferol-3-O-glucoside 1,6-glucosyltransferase [Catharanthus roseus], encoded by UGT3; activated by (-)-methyl jasmonate; evidence: PMID 19561332. Note: The cDNA encoding a flavonoid glucoside 1,6-glucosyltransferase was identified from a cDNA library of methyl jasmonate induced Catharanthus roseus cultured cells. The cDNA was expressed in Escherichia coli, purified and characterized with regard to molecular function and catalytic properties. The flavonoid glucoside 1,6-glucosyltransferase (UGT3) was able to catalyze the sequential sugar chain elongation of quercetin-3-glucoside to yield, over time, quercetin-3-gentiobioside, quercetin-3-gentiotrioside and quercetin-3-gentiotetraside. UGT3 only exhibited activity with β-D-glucose and catalyzed the 1,6-addition of β-D-glucose to another β-D-glucose molecule, hence forming gentiosides of varying length. The enzyme did not work on aglycones but accepted a broader spectrum of glucosylated phenolics including flavonole, flavone, isoflavone, polyketide and lignans. It appears that with regard to turnover efficiency (Kcat) the number of hydroxyl groups on ring B influences the enzyme activity. The glucosidic conversion of flavonoids with single 4'-OH groups on the B-ring was more efficient than with flavonoids possessing multiple hydroxyl groups. These results indicate that UGT3 recognizes both aglycone and glycone structure of potential substrates. A homology-based model structure of UGT3 docked with quercetin-3-glucoside and β-D-glucose indicated the importance of His125 and Asn206 for providing a wide enough pocket for the flavonoid glucosides to bind. His125 was also involved in the acceptor stabilization in the active center. UGT3 transcripts were only detected in leaves of Catharanthus roseus. The in vivo function of UGT3 as flavonoid glucosyltransferase remains to be shown as flavonoid gentiosides have not yet been reported from Catharanthus indicating another or additional function of the glucosyltransferase in xenobitics detoxification.

Genes (5): UF3GT2, F3OGT, FGT, UGT73B2, UGT3
